One subsystem of iAF1260, a genome-scale metabolic model of Escherichia coli str. K-12 substr. MG1655: 44 reactions and 39 genes.

reaction | equation | compartment | EC | gene rule | PMID
Acetylornithine deacetylase | N2-Acetyl-L-ornithine + H2O => Acetate + Ornithine | cytosol | 3.5.1.16, 3.5.1.14 | argE [b3957] | -
Ornithine carbamoyltransferase | Carbamoyl phosphate + Ornithine <=> L-Citrulline + H+ + Phosphate | cytosol | 2.1.3.3 | argI [b4254] or argF [b0273] | -
Argininosuccinate synthase | L-Aspartate + ATP + L-Citrulline => AMP + N(omega)-(L-Arginino)succinate + H+ + Diphosphate | cytosol | 6.3.4.5 | argG [b3172] | -
Argininosuccinate lyase | N(omega)-(L-Arginino)succinate <=> L-Arginine + Fumarate | cytosol | 4.3.2.1 | argH [b3960] | -
Arginine decarboxylase | L-Arginine + H+ => Agmatine + CO2 | cytosol | 4.1.1.19 | adiA [b4117] | -
Agmatinase | Agmatine + H2O => Putrescine + Urea | cytosol | 3.5.3.11 | speB [b2937] | -
Putrescine Transaminase | 2-Oxoglutarate + Putrescine => 4-Aminobutanal + L-Glutamate | cytosol | 2.6.1.29, 2.6.1.82 | patA [b3073] | -
Aminobutyraldehyde dehydrogenase | 4-Aminobutanal + H2O + NAD+ => 4-Aminobutanoate + 2 H+ + NADH | cytosol | 1.2.1.19, 1.2.1.3, 1.2.1.- | patD [b1444] | -
4-aminobutyrate transaminase | 4-Aminobutanoate + 2-Oxoglutarate => L-Glutamate + Succinic semialdehyde | cytosol | 2.6.1.19 | puuE [b1302] or gabT [b2662] | -
N-acetylglutamate synthase | Acetyl-CoA + L-Glutamate => N-Acetyl-L-glutamate + CoA + H+ | cytosol | 2.3.1.1 | argA [b2818] | -
Acetylglutamate kinase | N-Acetyl-L-glutamate + ATP => N-Acetyl-L-glutamyl 5-phosphate + ADP | cytosol | 2.7.2.8 | argB [b3959] | -
N-acetyl-g-glutamyl-phosphate reductase | N-Acetyl-L-glutamate 5-semialdehyde + NADP+ + Phosphate <=> N-Acetyl-L-glutamyl 5-phosphate + H+ + NADPH | cytosol | 1.2.1.38 | argC [b3958] | -
Acetylornithine transaminase | N2-Acetyl-L-ornithine + 2-Oxoglutarate <=> N-Acetyl-L-glutamate 5-semialdehyde + L-Glutamate | cytosol | 2.6.1.11 | astC [b1748] or argD [b3359] | -
N-acetylornithine deacetylase | N-Acetyl-L-glutamate 5-semialdehyde + H2O => Acetate + L-Glutamate 5-semialdehyde | cytosol | - | argE [b3957] | -
L-glutamate 5-semialdehyde dehydratase (spontaneous) | L-Glutamate 5-semialdehyde => 1-Pyrroline-5-carboxylate + H2O + H+ | cytosol | - | none (spontaneous) | -
1-pyrroline-5-carboxylate dehydrogenase | 1-Pyrroline-5-carboxylate + 2 H2O + NAD+ => L-Glutamate + H+ + NADH | cytosol | 1.5.1.12, 1.2.1.88 | putA [b1014] | -
Glutamate 5-kinase | ATP + L-Glutamate => ADP + L-Glutamate 5-phosphate | cytosol | 2.7.2.11 | proB [b0242] | -
Glutamate-5-semialdehyde dehydrogenase | L-Glutamate 5-phosphate + H+ + NADPH => L-Glutamate 5-semialdehyde + NADP+ + Phosphate | cytosol | 1.2.1.41 | proA [b0243] | -
2-keto-4-methylthiobutyrate transamination | 2-keto-4-methylthiobutyrate + L-Glutamate => 2-Oxoglutarate + L-Methionine | cytosol | 2.6.1.57, 2.6.1.5 | - | -
Succinylornithine transaminase | 2-Oxoglutarate + N2-Succinyl-L-ornithine => L-Glutamate + N2-Succinyl-L-glutamate 5-semialdehyde | cytosol | 2.6.1.81 | astC [b1748] | -
Succinylglutamic semialdehyde dehydrogenase | H2O + NAD+ + N2-Succinyl-L-glutamate 5-semialdehyde => 2 H+ + NADH + N2-Succinyl-L-glutamate | cytosol | 1.2.1.71 | astD [b1746] | -
Succinylglutamate desuccinylase | H2O + N2-Succinyl-L-glutamate => L-Glutamate + Succinate | cytosol | 3.5.1.96 | astE [b1744] | -
Pyrroline-5-carboxylate reductase | 1-Pyrroline-5-carboxylate + 2 H+ + NADPH => NADP+ + L-Proline | cytosol | 1.5.1.2 | proC [b0386] | -
Proline dehydrogenase | FAD + L-Proline => 1-Pyrroline-5-carboxylate + FADH2 + H+ | cytosol | 1.5.-.-, 1.5.99.8 | putA [b1014] | -
Succinate-semialdehyde dehydrogenase (NAD) | H2O + NAD+ + Succinic semialdehyde => 2 H+ + NADH + Succinate | cytosol | 1.2.1.16, 1.2.1.24 | - | -
Succinate-semialdehyde dehydrogenase (NADP) | H2O + NADP+ + Succinic semialdehyde => 2 H+ + NADPH + Succinate | cytosol | 1.2.1.79, 1.2.1.16 | gabD [b2661] | -
Spermidine synthase | S-Adenosylmethioninamine + Putrescine => 5-Methylthioadenosine + H+ + Spermidine | cytosol | 2.5.1.16 | speE [b0121] | -
Methylthioadenosine nucleosidase | 5-Methylthioadenosine + H2O => 5-Methylthio-D-ribose + Adenine | cytosol | 3.2.2.9, 3.2.2.16 | mtn [b0159] | -
5-methylthioribose kinase | 5-Methylthio-D-ribose + ATP => 5-Methylthio-5-deoxy-D-ribose 1-phosphate + ADP + H+ | cytosol | 2.7.1.100 | - | -
5-methylthioribose-1-phosphate isomerase | 5-Methylthio-5-deoxy-D-ribose 1-phosphate <=> 5-Methylthio-5-deoxy-D-ribulose 1-phosphate | cytosol | 5.3.1.23 | - | -
5-Methylthio-5-deoxy-D-ribulose 1-phosphate dehydratase | 5-Methylthio-5-deoxy-D-ribulose 1-phosphate => 2,3-diketo-5-methylthio-1-phosphopentane + H2O | cytosol | 4.2.1.109 | - | -
2,3-diketo-5-methylthio-1-phosphopentane degradation reaction | 2,3-diketo-5-methylthio-1-phosphopentane + H2O + O2 => 2-keto-4-methylthiobutyrate + Formate + 2 H+ + Phosphate | cytosol | - | - | -
2,3-diketo-5-methylthio-1-phosphopentane degradation reaction | 2,3-diketo-5-methylthio-1-phosphopentane + 3 H2O + 2 NAD+ => 2-keto-4-methylthiobutyrate + Formate + 4 H+ + 2 NADH + Phosphate | cytosol | - | - | -
Glutathionylspermidine synthetase | ATP + Reduced glutathione + Spermidine => ADP + Glutathionylspermidine + H+ + Phosphate | cytosol | 6.3.1.8, 6.3.1.9 | gss [b2988] | -
Glutathionylspermidine amidase | Glutathionylspermidine + H2O => Reduced glutathione + Spermidine | cytosol | 3.5.1.-, 3.5.1.78 | gss [b2988] | -
Spermidine acetyltransferase | Acetyl-CoA + Spermidine => N1-Acetylspermidine + CoA + H+ | cytosol | 2.3.1.57 | speG [b1584] | -
Spermidine acetyltransferase (N8) | Acetyl-CoA + Spermidine => CoA + H+ + N8-Acetylspermidine | cytosol | 2.6.1.29, 2.3.1.57 | speG [b1584] | -
Arginine succinyltransferase | L-Arginine + Succinyl-CoA => CoA + H+ + N2-Succinyl-L-arginine | cytosol | 2.3.1.109 | astA [b1747] | -
Succinylarginine dihydrolase | 2 H2O + 2 H+ + N2-Succinyl-L-arginine => CO2 + 2 Ammonium + N2-Succinyl-L-ornithine | cytosol | 3.5.3.23 | astB [b1745] | -
Ornithine Decarboxylase | H+ + Ornithine => CO2 + Putrescine | cytosol | 4.1.1.17 | speF [b0693] or speC [b2965] | -
Adenosylmethionine decarboxylase | S-Adenosyl-L-methionine + H+ => S-Adenosylmethioninamine + CO2 | cytosol | 4.1.1.50 | speD [b0120] | -
Aminopeptidase (pro-gly) | H2O + L-Prolinylglycine => Glycine + L-Proline | cytosol | - | pepN [b0932] or pepD [b0237] or pepA [b4260] or pepB [b2523] | -
Arginine decarboxylase | L-Arginine + H+ => Agmatine + CO2 | periplasm | 4.1.1.19 | speA [b2938] | -
Carbamoyl-phosphate synthase (glutamine-hydrolysing) | 2 ATP + L-Glutamine + H2O + Bicarbonate => 2 ADP + Carbamoyl phosphate + L-Glutamate + 2 H+ + Phosphate | cytosol | 6.3.5.5 | carB [b0033] and carA [b0032] | -

Subsystem: Arginine and Proline Metabolism